Organism: Homo sapiens

Steps (the source gives no order; links and order are inferred where one step's product is used by another):

Step 1: Transport
Reaction: HIV-1 (RNA) [extracellular region] => HIV-1 (RNA) [cytoplasm]
Enzyme or catalyst: CD4/CD4/CXCR4
Where:
  CD4/CD4/CXCR4 = complex of 2 CD4, CXCR4
Next: step 2, step 5

Step 2: Transport
Reaction: HIV-1 (RNA) [cytoplasm] => HIV-1 (RNA) [nucleus]

Step 3: Gene expression
Product: VIF
Next: step 4, step 5

Step 4: Complex assembly
Reaction: HCK + VIF => VIF/Hck
Where:
  VIF/Hck = complex of HCK, VIF

Step 5: Complex assembly
Reaction: HIV-1 (RNA) [cytoplasm] + VIF => HIV-1/VIF
Where:
  HIV-1/VIF = complex of HIV-1 (RNA), VIF

Step 6: Gene expression
Product: CEM15 (APOBEC3G)
Next: DNA damage

Step 7: Gene expression
Product: env

Step 8: Gene expression
Product: gag-pol

Members (4): APOBEC3G, CD4, CXCR4, HCK

Name of the pathway: hiv-1 defeats host-mediated resistance by cem15
BioCarta (as imported by the Pathway Interaction Database) vifpathway

Outcomes:
- virus assembly: inhibitors (-): HCK
- DNA damage: activators (+): CEM15 (APOBEC3G)
- DNA damage: inhibitors (-): HIV-1/VIF/gag-pol/env